Organism: Homo sapiens

Regulation collected from pathway and interaction resources:
1. HNF1B (Hepatocyte nuclear factor 1-beta) induces transcription of [this gene product] [ExTRI, GEREDB, JASPAR, SIGNOR, TRRUST, DoRothEA confidence C; PMID 19389850, 24204001]
2. PCBD1 (Pterin-4-alpha-carbinolamine dehydratase) activates (majority of sources) or inhibits [this gene product] [SIGNOR, TRRUST; PMID 24204001]
3. Binding partners, no direction known: ATP1A1 [HINT, HPRD; PMID 21228272, 35803952, 11832419]

Intercellular roles and location: intracellular, plasma membrane transmembrane, receptor, transmembrane

Target: FXYD2
Identifier: P54710
Protein name: Sodium/potassium-transporting ATPase subunit gamma